Red chlorophyll catabolite (cpd18005) in ModelSEED biochemistry

formula C35H38N4O7, charge 0; SMILES C=CC1=C(C)C(/C=C2\[NH+]=C(C3=c4[nH]/c(=C\c5[nH]c(C=O)c(C)c5CC)c(C)c4C(O)=C3C(=O)OC)[C@@H](CCC(=O)[O-])[C@@H]2C)NC1=O; InChIKey AIIBDQBKETUIMV-YSSUGPPCSA-N

Synonyms: (7S,8S,101R)-8-(2-carboxyethyl)-17-ethyl-19-formyl-101-(methoxycarbonyl)-3,7,13,18-tetramethyl-2-vinyl-8,23-dihydro-7H-10,12-ethanobiladiene-ab-1,102(21H)-dione; RCC; red bilin

KEGG C18022; MetaCyc CPD-7063

Formed in:
- NADPH + O2 + 2 H+ + Pheophorbide a <=> NADP + Red chlorophyll catabolite (rxn14170, EC 1.14.12.20)
- 2 O2 + Pheophorbide a <=> Red chlorophyll catabolite (rxn30927)
- 2 O2 + 7 H+ + Pheophorbide a + Reduced-ferredoxins <=> 2 H2O + Red chlorophyll catabolite + Oxidized-ferredoxins (rxn38841, EC 1.-.-.-)
- H2O + epoxypheophorbide a <=> Red chlorophyll catabolite (rxn41199)
- Primary fluorescent chlorophyll catabolite + 2 Oxidized-ferredoxins <=> H+ + Red chlorophyll catabolite + 2 Reduced-ferredoxins (rxn41327, EC 1.3.7.12)
- O2 + 3 H+ + Pheophorbide a + 2 Reduced-ferredoxins <=> Red chlorophyll catabolite + 2 Oxidized-ferredoxins (rxn47222, EC 1.14.15.17)
Consumed in:
- NADPH + Red chlorophyll catabolite => NADP + Primary fluorescent chlorophyll catabolite (rxn15900, EC 1.3.1.80)
- H+ + Red chlorophyll catabolite => Primary fluorescent chlorophyll catabolite (rxn30928)
- H+ + Red chlorophyll catabolite + Reduced-ferredoxins <=> Primary fluorescent chlorophyll catabolite + Oxidized-ferredoxins (rxn38842, EC 1.-.-.-)